Pathway figure: Dual role for the SIN in MOR pathway regulation
Paper: Crosstalk between NDR kinase pathways coordinates cell cycle dependent actin rearrangements. Sneha Gupta, et al. Cell Div. 2011;6:19-19. PMC3224761, F2
Candidate Homo sapiens genes, from OCR of the figure and alias matching: ACTC1, ACTG1, ACTB, ACTA2, ACTG2, ACTA1

Caption: A dual role for the SIN in MOR pathway regulation. The SIN mediated regulation of MOR during mitosis appears to have two distinct cell cycle dependent effects on MOR function. While the SIN inhibits MOR activity during mitosis to keep MOR from interfering with cytokinesis, it may also play a role in enhancing MOR activity during the following interphase in order promote polarized growth.
